Organism: Bordetella parapertussis (strain 12822 / ATCC BAA-587 / NCTC 13253)

Sub-pathway: GMP from XMP (L-Gln route)
Step 1 of 1: GMP synthase [glutamine-hydrolyzing], gene guaA (BPP1259), UniProt Q7WAV6, EC 6.3.5.2
  XMP + L-glutamine + ATP + H2O = GMP + L-glutamate + AMP + diphosphate + 2 H(+) [RHEA:11680]
  Function: Catalyzes the synthesis of GMP from XMP.
  Evidence for the pathway: by sequence model

Pathway: GMP biosynthesis (purine metabolism) in Bordetella parapertussis (strain 12822 / ATCC BAA-587 / NCTC 13253).
